Curated chemical-gene interactions, Comparative Toxicogenomics Database (part 4 of 7)
Organism: Homo sapiens

- [the compound co-treated with nutlin 3] results in increased expression of ICAM1 mRNA (PMID 38460933)
- [the compound co-treated with nutlin 3] results in increased expression of ICOSLG mRNA (PMID 38460933)
- the compound inhibits the reaction [Tretinoin results in increased expression of ID1 mRNA] (PMID 16494909)
- [the compound co-treated with nutlin 3] results in increased secretion of IDE protein (PMID 38460933)
- [the compound co-treated with nutlin 3] results in increased secretion of IDH1 protein (PMID 38460933)
- [the compound co-treated with nutlin 3] results in increased secretion of IDH3A protein (PMID 38460933)
- [the compound co-treated with nutlin 3] results in increased secretion of IDH3B protein (PMID 38460933)
- the compound inhibits the reaction [afimoxifene results in increased expression of IER3 mRNA] (PMID 16849584)
- [the compound co-treated with nutlin 3] results in increased expression of IFI16 mRNA (PMID 38460933)
- [the compound co-treated with nutlin 3] results in increased expression of IFI35 mRNA (PMID 38460933)
- [the compound co-treated with nutlin 3] results in increased expression of IFI6 mRNA (PMID 38460933)
- [the compound co-treated with nutlin 3] results in increased expression of IFIH1 mRNA (PMID 38460933)
- [the compound co-treated with nutlin 3] results in increased expression of IFIT1 mRNA (PMID 38460933)
- [the compound co-treated with nutlin 3] results in increased expression of IFIT2 mRNA (PMID 38460933)
- [the compound co-treated with nutlin 3] results in increased expression of IFIT3 mRNA (PMID 38460933)
- the compound inhibits the reaction [IFNA1 protein results in increased expression of TYMP mRNA] (PMID 15937643)
- the compound inhibits the reaction [IFNB1 protein results in increased expression of TYMP mRNA] (PMID 15937643)
- [the compound co-treated with Ionomycin co-treated with Tetradecanoylphorbol Acetate] results in decreased expression of IFNG mRNA (PMID 29594315)
- the compound inhibits the reaction [[IFNG protein co-treated with TNF protein] results in increased expression of RNF213 mRNA] (PMID 26278786)
- the compound inhibits the reaction [IFNG protein results in increased expression of TYMP mRNA] (PMID 15937643)
- the compound inhibits the reaction [Tretinoin promotes the reaction [IFNG protein results in increased expression of IRF1 protein]] (PMID 16085646)
- [the compound co-treated with nutlin 3] results in increased secretion of IFT27 protein (PMID 38460933)
- [the compound co-treated with nutlin 3] results in increased expression of IGDCC4 mRNA (PMID 38460933)
- [the compound co-treated with nutlin 3] results in increased secretion of IGFBP3 protein (PMID 38460933)
- the compound inhibits the reaction [Formaldehyde results in increased expression of IL11 mRNA] (PMID 22138297)
- [the compound co-treated with nutlin 3] results in increased expression of IL12A mRNA (PMID 38460933)
- the compound inhibits the reaction [IL1B protein results in increased abundance of Dinoprostone] (PMID 12512699)
- the compound inhibits the reaction [IL1B protein results in increased expression of PAPPA mRNA] (PMID 16338976)
- the compound inhibits the reaction [IL1B protein results in increased expression of TGFB1 mRNA] (PMID 16365456)
- the compound inhibits the reaction [IL1B protein results in increased secretion of TGFB1 protein] (PMID 16365456)
- the compound inhibits the reaction [IL1B results in increased abundance of Dinoprostone] (PMID 16492401)
- the compound inhibits the reaction [IL1B results in increased abundance of Nitric Oxide] (PMID 16492401)
- the compound inhibits the reaction [IL1B results in increased expression of MCL1 protein] (PMID 16492401)
- [the compound co-treated with Ionomycin co-treated with Tetradecanoylphorbol Acetate] results in decreased expression of IL2 mRNA (PMID 29594315)
- [the compound co-treated with nutlin 3] results in increased expression of ILDR2 mRNA (PMID 38460933)
- [the compound co-treated with nutlin 3] results in increased expression of and results in increased secretion of IMPA1 protein (PMID 38460933)
- [the compound co-treated with nutlin 3] results in increased secretion of IMPDH2 protein (PMID 38460933)
- [the compound co-treated with nutlin 3] results in increased expression of and results in increased secretion of INPP1 protein (PMID 38460933)
- [the compound co-treated with nutlin 3] results in increased expression of INPP1 mRNA (PMID 38460933)
- [the compound co-treated with nutlin 3] results in increased expression of INPP5D mRNA (PMID 38460933)
- [the compound co-treated with nutlin 3] results in increased expression of INPP5J mRNA (PMID 38460933)
- [the compound co-treated with nutlin 3] results in increased expression of INSYN2A mRNA (PMID 38460933)
- [the compound co-treated with nutlin 3] results in increased secretion of IPO5 protein (PMID 38460933)
- [the compound co-treated with nutlin 3] results in increased secretion of IPO7 protein (PMID 38460933)
- the compound inhibits the reaction [Tretinoin results in increased expression of IRF1 mRNA] (PMID 16636311)
- [the compound co-treated with nutlin 3] results in increased expression of IRF5 mRNA (PMID 38460933)
- [the compound co-treated with nutlin 3] results in increased expression of IRF7 mRNA (PMID 38460933)
- [the compound co-treated with nutlin 3] results in increased secretion of IRGQ protein (PMID 38460933)
- [the compound co-treated with nutlin 3] results in increased expression of ISCU mRNA (PMID 38460933)
- [the compound co-treated with nutlin 3] results in increased expression of ISG15 mRNA (PMID 38460933)
- [the compound co-treated with nutlin 3] results in increased secretion of ISYNA1 protein (PMID 38460933)
- [the compound co-treated with nutlin 3] results in increased expression of ITGA2B mRNA (PMID 38460933)
- [the compound co-treated with nutlin 3] results in increased expression of ITGAM mRNA (PMID 38460933)
- [the compound co-treated with nutlin 3] results in increased expression of ITIH5 mRNA (PMID 38460933)
- [the compound co-treated with nutlin 3] results in increased secretion of ITIH5 protein (PMID 38460933)
- [the compound co-treated with nutlin 3] results in increased expression of ITM2A mRNA (PMID 38460933)
- [the compound co-treated with nutlin 3] results in increased secretion of ITPA protein (PMID 38460933)
- [the compound co-treated with nutlin 3] results in increased expression of ITPKC mRNA (PMID 38460933)
- the compound inhibits the reaction [Ethanol results in increased expression of ITPR1 mRNA] (PMID 17241155)
- the compound inhibits the reaction [linsidomine results in increased expression of ITPR1 mRNA] (PMID 17241155)
- [the compound co-treated with nutlin 3] results in increased expression of JUP mRNA (PMID 38460933)
- [the compound co-treated with nutlin 3] results in increased expression of KANK3 mRNA (PMID 38460933)
- [the compound co-treated with nutlin 3] results in increased expression of KCNJ12 mRNA (PMID 38460933)
- [the compound co-treated with nutlin 3] results in increased expression of KCNK6 mRNA (PMID 38460933)
- [the compound co-treated with nutlin 3] results in increased expression of KCNS2 mRNA (PMID 38460933)
- [the compound co-treated with nutlin 3] results in increased expression of KCP mRNA (PMID 38460933)
- [the compound co-treated with nutlin 3] results in increased secretion of KHSRP protein (PMID 38460933)
- [the compound co-treated with nutlin 3] results in increased expression of KIAA1919 mRNA (PMID 38460933)
- [the compound co-treated with nutlin 3] results in increased expression of KIF17 mRNA (PMID 38460933)
- [the compound co-treated with nutlin 3] results in increased expression of KLC3 mRNA (PMID 38460933)
- [the compound co-treated with nutlin 3] results in increased expression of KLHDC7A mRNA (PMID 38460933)
- [the compound co-treated with nutlin 3] results in increased expression of KLHL24 mRNA (PMID 38460933)
- [the compound co-treated with nutlin 3] results in increased expression of KLHL30 mRNA (PMID 38460933)
- [the compound co-treated with nutlin 3] results in increased expression of KLRG2 mRNA (PMID 38460933)
- intybin promotes the reaction [the compound results in increased degradation of KPNA3 mRNA] (PMID 33684389)
- [the compound co-treated with nutlin 3] results in increased secretion of KPNA5 protein (PMID 38460933)
- [the compound co-treated with nutlin 3] results in increased expression of KRABD3 mRNA (PMID 38460933)
- the compound inhibits the reaction [[KRAS protein mutant form affects the susceptibility to Vemurafenib] which results in increased expression of TNFRSF10B mRNA] (PMID 27222248)
- [the compound co-treated with nutlin 3] results in increased expression of KREMEN2 mRNA (PMID 38460933)
- [the compound co-treated with nutlin 3] results in increased expression of KRT15 mRNA (PMID 38460933)
- [the compound co-treated with nutlin 3] results in increased secretion of KRT15 protein (PMID 38460933)
- [the compound co-treated with nutlin 3] results in increased secretion of KRT18 protein (PMID 38460933)
- [the compound co-treated with nutlin 3] results in increased secretion of KRT7 protein (PMID 38460933)
- [the compound co-treated with nutlin 3] results in increased secretion of KRT8 protein (PMID 38460933)
- [the compound co-treated with nutlin 3] results in increased secretion of KYNU protein (PMID 38460933)
- [the compound co-treated with nutlin 3] results in increased expression of LACC1 mRNA (PMID 38460933)
- [the compound co-treated with nutlin 3] results in increased secretion of LACTB2 protein (PMID 38460933)
- [the compound co-treated with nutlin 3] results in increased expression of LAMC3 mRNA (PMID 38460933)
- [the compound co-treated with nutlin 3] results in increased expression of LAMP1 protein (PMID 38460933)
- [the compound co-treated with nutlin 3] results in increased expression of LAMP3 mRNA (PMID 38460933)
- [the compound co-treated with nutlin 3] results in increased expression of and results in increased secretion of LAMTOR1 protein (PMID 38460933)
- [the compound co-treated with nutlin 3] results in increased expression of LAPTM5 mRNA (PMID 38460933)
- [the compound co-treated with nutlin 3] results in increased secretion of LARS1 protein (PMID 38460933)
- [the compound co-treated with nutlin 3] results in increased expression of LCE1C mRNA (PMID 38460933)
- [the compound co-treated with nutlin 3] results in increased expression of LCE1D mRNA (PMID 38460933)
- [the compound co-treated with nutlin 3] results in increased expression of LCE1E mRNA (PMID 38460933)
- [the compound co-treated with nutlin 3] results in increased expression of LCE1F mRNA (PMID 38460933)
- [the compound co-treated with nutlin 3] results in increased expression of LCN15 mRNA (PMID 38460933)
- [the compound co-treated with nutlin 3] results in increased expression of LDB1 mRNA (PMID 38460933)
- Ascorbic Acid inhibits the reaction [the compound results in decreased expression of LDLR mRNA] (PMID 32913121)
- [the compound co-treated with nutlin 3] results in increased expression of LDLRAD1 mRNA (PMID 38460933)
- [the compound co-treated with nutlin 3] results in increased secretion of LGALS1 protein (PMID 38460933)
- [the compound co-treated with nutlin 3] results in increased expression of LGALS3 protein (PMID 38460933)
- the compound inhibits the reaction [2-(4-morpholinyl)-8-phenyl-4H-1-benzopyran-4-one results in increased expression of LGALS3 protein] (PMID 21821001)
- [the compound co-treated with nutlin 3] results in increased expression of LGI3 mRNA (PMID 38460933)
- [the compound co-treated with nutlin 3] results in increased expression of LHX3 mRNA (PMID 38460933)
- [the compound co-treated with nutlin 3] results in increased expression of LHX6 mRNA (PMID 38460933)
- [the compound co-treated with nutlin 3] results in increased expression of LINC00324 mRNA (PMID 38460933)
- [the compound co-treated with nutlin 3] results in increased expression of LINC00486 mRNA (PMID 38460933)
- [the compound co-treated with nutlin 3] results in increased secretion of LMCD1 protein (PMID 38460933)
- [the compound co-treated with nutlin 3] results in increased expression of and results in increased secretion of LMO7 protein (PMID 38460933)
- [the compound co-treated with nutlin 3] results in increased secretion of LONP1 protein (PMID 38460933)
- [the compound co-treated with nutlin 3] results in increased expression of LOXL1-AS1 mRNA (PMID 38460933)
- [the compound co-treated with nutlin 3] results in increased expression of LOXL4 mRNA (PMID 38460933)
- [the compound co-treated with nutlin 3] results in increased expression of LPAR6 mRNA (PMID 38460933)
- [the compound co-treated with nutlin 3] results in increased secretion of LRPPRC protein (PMID 38460933)
- [the compound co-treated with nutlin 3] results in increased expression of LRRC73 mRNA (PMID 38460933)
- [the compound co-treated with nutlin 3] results in increased expression of LSP1 mRNA (PMID 38460933)
- [the compound co-treated with nutlin 3] results in increased secretion of LTA4H protein (PMID 38460933)
- [the compound co-treated with nutlin 3] results in increased secretion of LYPLA1 protein (PMID 38460933)
- [the compound co-treated with nutlin 3] results in increased expression of LYSMD2 mRNA (PMID 38460933)
- [the compound co-treated with nutlin 3] results in increased secretion of MACROH2A1 protein (PMID 38460933)
- [the compound co-treated with nutlin 3] results in increased expression of MAEL mRNA (PMID 38460933)
- [the compound co-treated with nutlin 3] results in increased expression of MAFA mRNA (PMID 38460933)
- [the compound co-treated with nutlin 3] results in increased expression of MAFB mRNA (PMID 38460933)
- [the compound co-treated with nutlin 3] results in increased expression of MAGEB6 mRNA (PMID 38460933)
- [the compound co-treated with nutlin 3] results in increased secretion of MAGED2 protein (PMID 38460933)
- [the compound co-treated with nutlin 3] results in increased expression of MAGEE1 mRNA (PMID 38460933)
- [the compound co-treated with nutlin 3] results in increased expression of MAGEH1 mRNA (PMID 38460933)
- [the compound co-treated with nutlin 3] results in increased secretion of MAN2B1 protein (PMID 38460933)
- [the compound co-treated with nutlin 3] results in increased secretion of MAP7D1 protein (PMID 38460933)
- PLD1 protein promotes the reaction [the compound results in increased phosphorylation of and results in increased activity of MAPK1 protein] (PMID 14640974)
- [the compound co-treated with nutlin 3] results in increased expression of MAPK11 mRNA (PMID 38460933)
- [the compound co-treated with nutlin 3] results in increased expression of MAPK15 mRNA (PMID 38460933)
- PLD1 protein promotes the reaction [the compound results in increased phosphorylation of and results in increased activity of MAPK3 protein] (PMID 14640974)
- [the compound co-treated with nutlin 3] results in increased expression of MAPKBP1 mRNA (PMID 38460933)
- [the compound co-treated with nutlin 3] results in increased secretion of MAPRE1 protein (PMID 38460933)
- [the compound co-treated with nutlin 3] results in increased expression of MARVELD3 mRNA (PMID 38460933)
- [the compound co-treated with nutlin 3] results in increased expression of MAST4 mRNA (PMID 38460933)
- [the compound co-treated with nutlin 3] results in increased secretion of MAT2A protein (PMID 38460933)
- [the compound co-treated with nutlin 3] results in increased secretion of MAT2B protein (PMID 38460933)
- [the compound co-treated with nutlin 3] results in increased secretion of MATR3 protein (PMID 38460933)
- the compound inhibits the reaction [TNF results in increased expression of MCL1 protein] (PMID 16492401)
- Quercetin promotes the reaction [the compound results in decreased expression of MCL1 mRNA] (PMID 21750559)
- [the compound co-treated with nutlin 3] results in increased expression of MDK mRNA (PMID 38460933)
- [the compound co-treated with nutlin 3] results in increased expression of MDM2 mRNA (PMID 38460933)
- [the compound co-treated with nutlin 3] results in increased secretion of MDM2 protein (PMID 38460933)
- [the compound co-treated with nutlin 3] results in increased expression of METRNL mRNA (PMID 38460933)
- [the compound co-treated with nutlin 3] results in increased expression of MICALL1 mRNA (PMID 38460933)
- [the compound co-treated with nutlin 3] results in increased secretion of MICALL1 protein (PMID 38460933)
- [the compound co-treated with nutlin 3] results in increased secretion of MIF protein (PMID 38460933)
- the compound inhibits the reaction [Dehydroepiandrosterone results in increased expression of MIR21 mRNA] (PMID 25969534)
- the compound inhibits the reaction [Dihydrotestosterone results in increased expression of MIR21 mRNA] (PMID 23052036)
- the compound inhibits the reaction [Estradiol results in decreased expression of MIR21 mRNA] (PMID 19264808)
- the compound inhibits the reaction [fludioxonil results in increased expression of MIR21 mRNA] (PMID 23052036)
- the compound inhibits the reaction [N-(2,3-dichloro-4-hydroxyphenyl)-1-methylcyclohexanecarboxamide results in increased expression of MIR21 mRNA] (PMID 23052036)
- [the compound co-treated with Dehydroepiandrosterone] results in increased expression of MIR22 mRNA (PMID 25969534)
- the compound promotes the reaction [Dehydroepiandrosterone results in increased expression of MIR22 mRNA] (PMID 25969534)
- [the compound co-treated with nutlin 3] results in increased expression of MIR621 mRNA (PMID 38460933)
- [the compound co-treated with nutlin 3] results in increased secretion of MLEC protein (PMID 38460933)
- [the compound co-treated with nutlin 3] results in increased expression of MLF2 mRNA (PMID 38460933)
- [the compound co-treated with nutlin 3] results in increased secretion of MLF2 protein (PMID 38460933)
- [the compound co-treated with nutlin 3] results in increased expression of MLXIPL mRNA (PMID 38460933)
- the compound inhibits the reaction [15-deoxy-delta(12,14)-prostaglandin J2 results in increased expression of MMP1 protein] (PMID 19136476)
- [the compound co-treated with nutlin 3] results in increased expression of MMP11 mRNA (PMID 38460933)
- [the compound co-treated with nutlin 3] results in increased expression of MMP28 mRNA (PMID 38460933)
- the compound inhibits the reaction [Arsenic Trioxide results in increased expression of MMP9 mRNA] (PMID 24956101)
- the compound inhibits the reaction [Calcitriol results in increased expression of MN1 mRNA] (PMID 15890672)
- [the compound co-treated with nutlin 3] results in increased secretion of MPST protein (PMID 38460933)
- [the compound co-treated with nutlin 3] results in increased secretion of MPZL1 protein (PMID 38460933)
- [the compound co-treated with nutlin 3] results in increased expression of MR1 mRNA (PMID 38460933)
- the compound promotes the reaction [MRPL41 protein results in increased stability of and affects the localization of TP53 protein] (PMID 16024796)
- [the compound co-treated with nutlin 3] results in increased secretion of MSTO1 protein (PMID 38460933)
- the compound inhibits the reaction [zinc chloride results in increased expression of MT2A mRNA] (PMID 17234632)
- [the compound co-treated with nutlin 3] results in increased secretion of MVP protein (PMID 38460933)
- [the compound co-treated with nutlin 3] results in increased expression of MX1 mRNA (PMID 38460933)
- [the compound co-treated with nutlin 3] results in increased expression of MYCBPAP mRNA (PMID 38460933)
- [the compound co-treated with nutlin 3] results in increased secretion of MYG1 protein (PMID 38460933)
- [the compound co-treated with nutlin 3] results in increased expression of MYH16 mRNA (PMID 38460933)
- the compound inhibits the reaction [TNF protein results in increased expression of MYLK mRNA] (PMID 15701621)
- the compound inhibits the reaction [TNF protein results in increased expression of MYLK protein] (PMID 15701621)
- [the compound co-treated with nutlin 3] results in increased expression of and results in increased secretion of NADSYN1 protein (PMID 38460933)
- [the compound co-treated with nutlin 3] results in increased expression of NADSYN1 mRNA (PMID 38460933)
- [the compound co-treated with nutlin 3] results in increased secretion of NAE1 protein (PMID 38460933)
- [the compound co-treated with nutlin 3] results in increased expression of NANOS1 mRNA (PMID 38460933)
- [the compound co-treated with nutlin 3] results in increased secretion of NAP1L1 protein (PMID 38460933)
- [the compound co-treated with nutlin 3] results in increased secretion of NAP1L4 protein (PMID 38460933)
- [the compound co-treated with nutlin 3] results in increased expression of and results in increased secretion of NARS1 protein (PMID 38460933)
- the compound inhibits the reaction [Tretinoin results in increased expression of NAV2 mRNA] (PMID 16688769)
- [the compound co-treated with nutlin 3] results in increased secretion of NAXE protein (PMID 38460933)
- [the compound co-treated with nutlin 3] results in increased expression of NBEAP1 mRNA (PMID 38460933)
- [the compound co-treated with nutlin 3] results in increased secretion of NCBP1 protein (PMID 38460933)
- the compound inhibits the reaction [Benzo(a)pyrene results in increased expression of NCF1 mRNA] (PMID 19559082)
- [the compound co-treated with nutlin 3] results in increased secretion of NCOR2 protein (PMID 38460933)
- [the compound co-treated with nutlin 3] results in increased expression of NCR3LG1 mRNA (PMID 38460933)
- [the compound co-treated with nutlin 3] results in increased secretion of NDRG3 protein (PMID 38460933)
- [the compound co-treated with nutlin 3] results in increased expression of NDRG4 mRNA (PMID 38460933)
- [the compound co-treated with nutlin 3] results in increased secretion of NDUFB10 protein (PMID 38460933)
- [the compound co-treated with nutlin 3] results in increased expression of NDUFC1 mRNA (PMID 38460933)
- [the compound co-treated with nutlin 3] results in increased secretion of NDUFS4 protein (PMID 38460933)
- [the compound co-treated with nutlin 3] results in increased secretion of NDUFS6 protein (PMID 38460933)
- the compound inhibits the reaction [Tretinoin results in increased expression of NEDD9 mRNA] (PMID 16688769)
- [the compound co-treated with nutlin 3] results in increased expression of NEFL mRNA (PMID 38460933)
- [the compound co-treated with nutlin 3] results in increased expression of NEFM mRNA (PMID 38460933)
- the compound inhibits the reaction [sulforaphane results in increased expression of NFE2L2 protein] (PMID 22019695)
- the compound inhibits the reaction [Tetradecanoylphorbol Acetate results in increased expression of NFE2L2 mRNA] (PMID 24632381)
- [RELA protein co-treated with NFKB1 protein] inhibits the reaction [the compound results in increased susceptibility to TNF protein] (PMID 11880364)
- [the compound co-treated with nutlin 3] results in increased expression of NINJ1 mRNA (PMID 38460933)
- [the compound co-treated with nutlin 3] results in increased expression of NIPAL1 mRNA (PMID 38460933)
- [the compound co-treated with nutlin 3] results in increased expression of NIPAL4 mRNA (PMID 38460933)
- [the compound co-treated with nutlin 3] results in increased secretion of NIT2 protein (PMID 38460933)
- [the compound co-treated with nutlin 3] results in increased expression of NKX2-5 mRNA (PMID 38460933)
- [the compound co-treated with nutlin 3] results in increased secretion of NLE1 protein (PMID 38460933)
- [the compound co-treated with nutlin 3] results in increased expression of NLRP1 mRNA (PMID 38460933)
- the compound inhibits the reaction [Asbestos, Crocidolite results in increased expression of NLRP3 mRNA] (PMID 23937860)
- [the compound co-treated with nutlin 3] results in increased expression of NLRX1 mRNA (PMID 38460933)
- [the compound co-treated with nutlin 3] results in increased secretion of NME1 protein (PMID 38460933)
- [the compound co-treated with nutlin 3] results in increased secretion of NME2 protein (PMID 38460933)
- [the compound co-treated with nutlin 3] results in increased expression of NMRK1 mRNA (PMID 38460933)
- [the compound co-treated with nutlin 3] results in increased expression of NODAL mRNA (PMID 38460933)
- the compound inhibits the reaction [[Raloxifene Hydrochloride co-treated with 15-Hydroxy-11 alpha,9 alpha-(epoxymethano)prosta-5,13-dienoic Acid] results in increased expression of NOS2 protein] (PMID 28138957)
- [the compound co-treated with nutlin 3] results in increased expression of NOTCH3 mRNA (PMID 38460933)
- [the compound co-treated with nutlin 3] results in increased expression of NOTO mRNA (PMID 38460933)
- [the compound co-treated with nutlin 3] results in increased expression of NPAS1 mRNA (PMID 38460933)
- [the compound co-treated with nutlin 3] results in increased expression of NPEPL1 protein (PMID 38460933)
- [the compound co-treated with nutlin 3] results in increased secretion of NPEPPS protein (PMID 38460933)
- [the compound co-treated with nutlin 3] results in increased expression of NPL mRNA (PMID 38460933)
- [the compound co-treated with nutlin 3] results in increased expression of NPPC mRNA (PMID 38460933)
- [the compound co-treated with nutlin 3] results in increased secretion of NPTN protein (PMID 38460933)
- [the compound co-treated with nutlin 3] results in increased expression of NPTXR mRNA (PMID 38460933)
- [the compound co-treated with nutlin 3] results in increased secretion of NQO1 protein (PMID 38460933)
- the compound inhibits the reaction [Fenofibrate results in increased expression of NR0B2 mRNA] (PMID 19593819)
- the compound inhibits the reaction [pregna-4,17-diene-3,16-dione results in decreased activity of NR1H4 protein] (PMID 25257666)
- the compound inhibits the reaction [ochratoxin A results in decreased expression of NR1I2 mRNA] (PMID 26341324)

Compound: Dactinomycin (MeSH D003609)
